Organism: Oceanobacillus iheyensis (strain DSM 14371 / CIP 107618 / JCM 11309 / KCTC 3954 / HTE831)

Sub-pathway: L-ectoine from L-aspartate 4-semialdehyde
Step 1 of 3: Diaminobutyrate--2-oxoglutarate transaminase, gene ectB (OB0518), UniProt Q8ESU8, EC 2.6.1.76
  L-2,4-diaminobutanoate + 2-oxoglutarate = L-aspartate 4-semialdehyde + L-glutamate [RHEA:11160]
  Cofactors: pyridoxal 5'-phosphate
Step 2 of 3: L-2,4-diaminobutyric acid acetyltransferase, gene ectA (OB0517), UniProt Q8ESU9, EC 2.3.1.178
  L-2,4-diaminobutanoate + acetyl-CoA = (2S)-4-acetamido-2-aminobutanoate + CoA + H(+) [RHEA:16901]
Step 3 of 3: L-ectoine synthase, gene ectC (OB0519), UniProt Q8ESU7, EC 4.2.1.108
  (2S)-4-acetamido-2-aminobutanoate = L-ectoine + H2O [RHEA:17281]
  Function: Catalyzes the circularization of gamma-N-acetyl-alpha,gamma-diaminobutyric acid (ADABA) to ectoine (1,4,5,6-tetrahydro-2-methyl-4-pyrimidine carboxylic acid), which is an excellent osmoprotectant.
  Evidence for the pathway: by sequence model

Pathway: ectoine biosynthesis (amine and polyamine biosynthesis) in Oceanobacillus iheyensis (strain DSM 14371 / CIP 107618 / JCM 11309 / KCTC 3954 / HTE831).
